One subsystem of iECABU_c1320, a genome-scale metabolic model of Escherichia coli ABU 83972: 11 reactions and 27 genes.

reaction | equation | compartment | EC | gene rule | PMID
Acetate kinase | Acetate + ATP <=> Acetyl phosphate + ADP | cytosol | 2.7.2.15, 2.7.2.1 | tdcD [ECABU_c35320] or ackA [ECABU_c26280] or purT [ECABU_c21100] | -
Phosphotransacetylase | Acetyl-CoA + Phosphate <=> Acetyl phosphate + Coenzyme A | cytosol | 2.3.1.8 | pta [ECABU_c26290] or eutI [ECABU_c27680] | -
Acetyl-CoA synthetase | Acetate + ATP + Coenzyme A => Acetyl-CoA + AMP + Diphosphate | cytosol | 6.2.1.1 | acs [ECABU_c46140] | -
Acetaldehyde dehydrogenase (acetylating) | Acetaldehyde + Coenzyme A + Nicotinamide adenine dinucleotide <=> Acetyl-CoA + H+ + Nicotinamide adenine dinucleotide - reduced | cytosol | 1.2.1.10 | adhE [ECABU_c15220] | -
Pyruvate synthase | Coenzyme A + 2 Flavodoxin semi oxidized + Pyruvate <=> Acetyl-CoA + CO2 + 2 Flavodoxin reduced + H+ | cytosol | - | (fldA [ECABU_c07380] and ydbK [ECABU_c16330]) or (fldB [ECABU_c31760] and ydbK [ECABU_c16330]) | -
Alcohol dehydrogenase (ethanol) | Ethanol + Nicotinamide adenine dinucleotide <=> Acetaldehyde + H+ + Nicotinamide adenine dinucleotide - reduced | cytosol | 1.1.1.71, 1.1.1.1 | adhP [ECABU_c17170] or adhE [ECABU_c15220] or frmA [ECABU_c04390] | -
D-lactate dehydrogenase | D-Lactate + Nicotinamide adenine dinucleotide <=> H+ + Nicotinamide adenine dinucleotide - reduced + Pyruvate | cytosol | 1.1.1.28 | dld [ECABU_c24630] or idhA [ECABU_c16360] | -
Pyruvate formate lyase | Coenzyme A + Pyruvate => Acetyl-CoA + Formate | cytosol | 2.3.1.54 | (pflA [ECABU_c09400] and tdcE [ECABU_c35310]) or (pflD [ECABU_c44620] and pflC [ECABU_c44630]) or ((pflA [ECABU_c09400] and tdcE [ECABU_c35310]) and yfiD [ECABU_c28810]) | -
Formate-hydrogen lyase | Formate + H+ => CO2 + Hydrogen | cytosol | - | fdhF [ECABU_c46300] and (hycG [ECABU_c29900] and hycF [ECABU_c29910] and hycE [ECABU_c29920] and hycD [ECABU_c29930] and hycC [ECABU_c29940] and hycB [ECABU_c29950]) | - Closed in the default model.
Pyruvate flavodoxin oxidoreductase | Coenzyme A + Flavodoxin (oxidized) - obsolete + H+ + Pyruvate => Acetyl-CoA + CO2 + Flavodoxin (reduced) - obsolete | cytosol | 1.2.7.-, 1.2.7.1 | (fldA [ECABU_c07380] and ydbK [ECABU_c16330]) or (fldB [ECABU_c31760] and ydbK [ECABU_c16330]) | -
Oxaloacetate decarboxylase | H+ + Oxaloacetate => CO2 + Pyruvate | cytosol | 4.1.1.3, 1.1.1.38, 1.1.1.40 | eda [ECABU_c21110] | -

Genes: tdcD, ackA, purT, adhE, acs, adhP, frmA, fdhF, hycG, hycF, hycE, hycD, hycC, hycB, dld, idhA, eda, pflA, tdcE, pflD, pflC, yfiD, fldA, ydbK, fldB, pta, eutI

Subsystem: Pyruvate Metabolism